Pcyt1b, phosphate cytidylyltransferase 1, choline, beta (Rattus norvegicus)

Lipid-related gene in the LIPID MAPS Proteome Database (LMP013002). Gene ID 286936. UniProt Q9QZC4.

Synonyms: CTB; Cctbeta; CCT-beta;
Alternate names: choline-phosphate cytidylyltransferase B; CT B; CCT B; phosphorylcholine transferase B; CTP:phosphocholine cytidylyltransferase B; choline phosphate cytidylyltransferase 1 beta; phosphate cytidylyltransferase 1, choline, beta isoform;
Map Location: Xq22
EC Number: 2.7.7.15
Catalytic Activity: CTP + phosphocholine = diphosphate + CDP- choline.
Function: Controls phosphatidylcholine synthesis.
Pathway: Phospholipid metabolism; phosphatidylcholine biosynthesis; phosphatidylcholine from phosphocholine: step 1/2.
Similarity: Belongs to the cytidylyltransferase family
Subcellular Location: Endoplasmic reticulum .
KEGG pathways: Glycerophospholipid metabolism; Metabolic pathways; Phosphatidylcholine (PC) biosynthesis, choline => PC
GO function: choline-phosphate cytidylyltransferase activity (IEA)
GO component: endoplasmic reticulum (IEA)
Domains: Cytidyltransferase-like domain; Rossmann-like alpha/beta/alpha sandwich fold